Pathway: L-arginine degradation via ADI pathway
Organism: Streptococcus equi subsp. zooepidemicus (strain H70)

Class: Amino-acid degradation

Sub-pathway: carbamoyl phosphate from L-arginine
Step 1 of 2: Arginine deiminase, gene arcA (SZO_14240), UniProt C0MD79, EC 3.5.3.6
  L-arginine + H2O = L-citrulline + NH4(+) [RHEA:19597]
  Location: Cytoplasm
  Evidence for the pathway: by sequence model
Step 2 of 2: Ornithine carbamoyltransferase, gene arcB (SZO_14220), UniProt C0MD77, EC 2.1.3.3
  carbamoyl phosphate + L-ornithine = L-citrulline + phosphate + H(+) [RHEA:19513]
  Location: Cytoplasm
  Function: Reversibly catalyzes the transfer of the carbamoyl group from carbamoyl phosphate (CP) to the N(epsilon) atom of ornithine (ORN) to produce L-citrulline.
  Evidence for the pathway: by sequence model
